Organism: Nostoc punctiforme (strain ATCC 29133 / PCC 73102)

Sub-pathway: L-histidine from 5-phospho-alpha-D-ribose 1-diphosphate
Step 1 of 9: ATP phosphoribosyltransferase, gene hisG (Npun_F6361), UniProt B2IY34, EC 2.4.2.17
  1-(5-phospho-beta-D-ribosyl)-ATP + diphosphate = 5-phospho-alpha-D-ribose 1-diphosphate + ATP [RHEA:18473]
  Location: Cytoplasm
  Evidence for the pathway: by sequence model
Step 1 of 9: ATP phosphoribosyltransferase regulatory subunit, gene hisZ (Npun_F1161), UniProt B2IWE2
  Location: Cytoplasm
  Function: Required for the first step of histidine biosynthesis. May allow the feedback regulation of ATP phosphoribosyltransferase activity by histidine.
  Evidence for the pathway: by sequence model
Step 4 of 9: 1-(5-phosphoribosyl)-5-[(5-phosphoribosylamino)methylideneamino] imidazole-4-carboxamide isomerase, gene hisA (Npun_R0051), UniProt B2J2G1, EC 5.3.1.16
  1-(5-phospho-beta-D-ribosyl)-5-[(5-phospho-beta-D-ribosylamino)methylideneamino]imidazole-4-carboxamide = 5-[(5-phospho-1-deoxy-D-ribulos-1-ylimino)methylamino]-1-(5-phospho-beta-D-ribosyl)imidazole-4-carboxamide [RHEA:15469]
  Location: Cytoplasm
  Evidence for the pathway: by sequence model
Step 5 of 9: Imidazole glycerol phosphate synthase subunit HisH, gene hisH (Npun_F4990), UniProt B2J1A3, EC 4.3.2.10, 3.5.1.2
  5-[(5-phospho-1-deoxy-D-ribulos-1-ylimino)methylamino]-1-(5-phospho-beta-D-ribosyl)imidazole-4-carboxamide + L-glutamine = D-erythro-1-(imidazol-4-yl)glycerol 3-phosphate + 5-amino-1-(5-phospho-beta-D-ribosyl)imidazole-4-carboxamide + L-glutamate + H(+) [RHEA:24793]
  L-glutamine + H2O = L-glutamate + NH4(+) [RHEA:15889]
  Location: Cytoplasm
  Function: IGPS catalyzes the conversion of PRFAR and glutamine to IGP, AICAR and glutamate. The HisH subunit catalyzes the hydrolysis of glutamine to glutamate and ammonia as part of the synthesis of IGP and AICAR. The resulting ammonia molecule is channeled to the active site of HisF.
  Evidence for the pathway: by sequence model

Pathway: L-histidine biosynthesis (amino-acid biosynthesis) in Nostoc punctiforme (strain ATCC 29133 / PCC 73102).
